An enzyme

Reaction:
* UDP-N-acetyl-alpha-D-galactosamine + [protein]-3-O-(beta-D-GlcA-(1->3)-beta-D-Gal-(1->3)-beta-D-Gal-(1->4)-beta-D-Xyl)-L-serine = UDP + [protein]-3-O-(beta-D-GalNAc-(1->4)-beta-D-GlcA-(1->3)-beta-D-Gal-(1->3)-beta-D-Gal-(1->4)-beta-D-Xyl)-L-serine

Reactions in KEGG:
* UDP-N-acetyl-D-galactosamine + G00157 <=> UDP + G00158 (R05929)

Substrates:
* UDP-N-acetyl-alpha-D-galactosamine; [protein]-3-O-(beta-D-GlcA-(1->3)-beta-D-Gal-(1->3)-beta-D-Gal-(1->4)-beta-D-Xyl)-L-serine

Products:
* UDP; [protein]-3-O-(beta-D-GalNAc-(1->4)-beta-D-GlcA-(1->3)-beta-D-Gal-(1->3)-beta-D-Gal-(1->4)-beta-D-Xyl)-L-serine

Pathways:
* Glycosaminoglycan biosynthesis - chondroitin sulfate / dermatan sulfate (map00532)
* Metabolic pathways (map01100)

The enzyme described above: glucuronylgalactosylproteoglycan 4-beta-N-acetylgalactosaminyltransferase
EC 2.4.1.174
Class: Transferases > Glycosyltransferases > Hexosyltransferases
Systematic name: UDP-N-acetyl-D-galactosamine:[protein]-3-O-(beta-D-GlcA-(1->3)-beta-D-Gal-(1->3)-beta-D-Gal-(1->4)-beta-D-Xyl)-L-serine 4-beta-N-acetylgalactosaminyltransferase (configuration-inverting)
Also called: N-acetylgalactosaminyltransferase I; glucuronylgalactosylproteoglycan beta-1,4-N-acetylgalactosaminyltransferase; uridine diphosphoacetylgalactosamine-chondroitin acetylgalactosaminyltransferase I; UDP-N-acetyl-D-galactosamine:D-glucuronyl-1,3-beta-D-galactosyl-proteoglycan beta-1,4-N-acetylgalactosaminyltransferase; UDP-N-acetyl-D-galactosamine:D-glucuronyl-(1->3)-beta-D-galactosyl-proteoglycan 4-beta-N-acetylgalactosaminyltransferase

Comment:
* Requires Mn2+. Involved in the biosynthesis of chondroitin sulfate. Key enzyme activity for the initiation of chondroitin and dermatan sulfates, transferring GalNAc to the GlcA-Gal-Gal-Xyl-Ser core.

Orthologs:
* chondroitin sulfate N-acetylgalactosaminyltransferase 1/2 (CSGALNACT1_2, K00746): human CSGALNACT2, CSGALNACT1

History:
* EC 2.4.1.174 created 1989, modified 2002

References:
* Rohrmann K et al. Two N-acetylgalactosaminyltransferase are involved in the biosynthesis of chondroitin sulfate. Eur J Biochem 148:463-9 (1985) PMID:3922754
* Uyama T et al. Molecular cloning and expression of human chondroitin N-acetylgalactosaminyltransferase: the key enzyme for chain initiation and elongation of chondroitin/dermatan sulfate on the protein linkage region tetrasaccharide shared by heparin/heparan sulfate. J Biol Chem 277:8841-6 (2002) PMID:11788602
